FadR regulon
Vibrio harveyi ATCC BAA-1116, RegPrecise 3

Biological process: Fatty acid degradation
Effector: Palmitoyl-CoA; Oleoyl-CoA
Regulator family: GntR/Others
Regulator locus tag: VIBHAR_02929
Regulog: FadR - Vibrionales
Regulator type: Transcription factor
Regulation mode: repressor (activator)
Size: 10 genes in 8 operons
Method: comparative genomics reconstruction; positions are relative to the first gene's start codon

Regulated operons:
- fabA. Sites: AACTGGTTTGTCTAGTA at -85 (score 4.2); TACTGATCGGAGTTGTT at -70 (score 3.4). Genes: fabA (VIBHAR_02332): 3-hydroxydecanoyl-[acyl-carrier-protein] dehydratase (EC 4.2.1.60).
- fadI-fadJ. Site: ATCAGGTCAGACCTCTT at -34 (score 5.7). Genes: fadI (VIBHAR_03121): 3-ketoacyl-CoA thiolase (EC 2.3.1.16); fadJ (VIBHAR_03120): Enoyl-CoA hydratase (EC 4.2.1.17).
- fadL. Site: CAATGGTCGGATTTGTA at -103 (score 3.3). Genes: fadL (VIBHAR_03124): Long-chain fatty acid transport protein.
- fadH. Site: CTGTGGTCAGACCACAA at -39 (score 5). Genes: fadH (VIBHAR_03043): 2,4-dienoyl-CoA reductase [NADPH] (EC 1.3.1.34).
- VC2105. Site: TACAGATCAGACCAGTT at -57 (score 4.8). Genes: VC2105 (VIBHAR_01340): Thioesterase/thiol ester dehydrase-isomerase.
- fadE2. Site: TACTGGTTAGACCTCTT at -67 (score 5.6). Genes: fadE2 (VIBHAR_03204): Acyl-CoA dehydrogenase, short-chain specific (EC 1.3.99.2).
- plsB. Site: AAAAGGTTTGACCAGTT at -213 (score 4.6). Genes: plsB (VIBHAR_00269): Glycerol-3-phosphate acyltransferase (EC 2.3.1.15).
- fadB-fadA. Site: CACTGGTCAAACCAGAA at -126 (score 5.1). Genes: fadB (VIBHAR_00460): Enoyl-CoA hydratase (EC 4.2.1.17); fadA (VIBHAR_00459): 3-ketoacyl-CoA thiolase (EC 2.3.1.16).
